hsa-miR-302f
Organism: Homo sapiens
Identifier: MIMAT0005932

Regulation collected from pathway and interaction resources:
- PTEN (Phosphatidylinositol 3,4,5-trisphosphate 3-phosphatase and dual-specificity protein phosphatase PTEN) induces transcription of hsa-miR-302f [TransmiR; PMID 20388916]